# 26S proteasome regulatory subunit N13
KEGG ortholog K06691
Symbol: RPN13

[Pathways]
- Proteasome (map03050)
- Alzheimer disease (map05010)
- Parkinson disease (map05012)
- Amyotrophic lateral sclerosis (map05014)
- Huntington disease (map05016)
- Spinocerebellar ataxia (map05017)
- Prion disease (map05020)
- Pathways of neurodegeneration - multiple diseases (map05022)
- Epstein-Barr virus infection (map05169)

[Functional classification]
- KEGG Orthology (KO) > Brite Hierarchies > Protein families: genetic information processing > Proteasome
- Proteasome > Eukaryotic proteasome > Regulatory particles > PA700 (19S proteasome) > non-ATPase subunits

[Genes in model organisms]
- Homo sapiens (human): ADRM1
- Mus musculus (house mouse): Adrm1
- Drosophila melanogaster (fruit fly): Rpn13, Rpn13R
- Caenorhabditis elegans (nematode): rpn-13
- Saccharomyces cerevisiae (budding yeast): RPN13
- Arabidopsis thaliana (thale cress): RPN13
- Rattus norvegicus (rat): Adrm1
- Danio rerio (zebrafish): adrm1
- Schizosaccharomyces pombe (fission yeast): rpn1302, rpn1301
- Oryza sativa japonica (Japanese rice): 4339809

[References]
- Verma R et al. Proteasomal proteomics: identification of nucleotide-sensitive proteasome-interacting proteins by mass spectrometric analysis of affinity-purified proteasomes. Mol Biol Cell 11:3425-39 (2000) doi:10.1091/mbc.11.10.3425
- Hamazaki J et al. A novel proteasome interacting protein recruits the deubiquitinating enzyme UCH37 to 26S proteasomes. EMBO J 25:4524-36 (2006) doi:10.1038/sj.emboj.7601338
